Possible Homo sapiens genes, matched automatically to the figure's text: PPARA, MTOR, ADIPOR1, ADIPOR2, IRS1

Paper: PMC5432127
Pathway figure: Maternal obesity on placental function and fetal development
